Complex: Interleukin-10 receptor-ligand complex
Organism: Homo sapiens
Complex Portal accession: CPX-742
Also called: IL10 receptor complex; CRF2-4-IL10R1 complex; IL10-IL10RA-IL10RB complex; IL10-IL10R1-IL10R2 complex
Assembly: Heterohexamer

Interleukin-10, a pleiotropic cytokine with a role in promoting both anti-inflammatory and pro-inflammatory responses, exerts its function upon binding to its receptor complex, IL10R. Secreted as a homodimer, IL10 activates signaling in receiver cells by engaging two copies of a heterodimeric receptor complex consisting of a high-affinity, IL10 specific receptor subunit, IL10RA, and a low-affinity, shared receptor subunit, IL10RB. IL10RB is essential for signal transduction and is a common receptor for IFNG (P01579) and other IL10 family members including IL22, IL26, IFNL1, IFNL2 and IFNL3. IL10 drives the dimerization of IL10RA and IL10RB, resulting in the transphosphorylation of members of the JAK family of tyrosine-protein kinases as well as phosphorylation of the cytoplasmic tails of the receptors and activation of the transcription factor signal transducer and activator of transcription STAT3 and to a slightly lesser extent STAT1, which mediate the diverse functional effects of IL10. The limiting factor for IL10 signaling is the formation of the ternary IL10-IL10RA-IL10RB complex, thought to be influenced both by the affinity of the IL10-IL10RB interaction, as well as the quantity of IL10RB on the cell surface.

Properties: The IL10R complex forms an elongated star shape with two-fold symmetry centered around the IL10 homodimer, which bridges two copies of the IL10RA-IL10RB receptor unit. A composite interface is formed between IL10 and IL10RA to engage IL10RB, thus forming three distinct contact sites. At site 1, IL10 engages IL10RA via an interface made up of two alpha-helices a1 and a5, each undergoing interaction with distinct IL10 monomers. At site 2, the IL10RB interface comprised of a1, a2, and a3, is comes into contact with a single IL10 monomer. At site 3, a1 of IL10 is positioned at the junction between IL10RA and IL10RB, simultaneously engaging both receptor subunits whereas IL10 a3 is clasped by loops L2 and L3 in the D1 domain of IL10RB. Site 3 also comprises the receptor "stem" contacts between the D2 domains of IL10RA and IL10RB. Topologically, IL10R resembles the 2:2:2 IFN-g complex, with the key difference being that in the IL10 complex, the two subunits of the cytokine dimer are twisted, causing an approximately 90 degrees rotation of the receptor pairs relative to each other. A greater distance between receptor dimers, and a 'flatter" profile of the overall complex as a result of the rotation, allows the L2 and L3 domains of IL10RB to provide shape complementarity to accommodate the a3 of IL10, with aromatic tyrosine residues Tyr82 and Tyr59 forming conserved hydrophobic anchor points surrounded by ligand specific electrostatic contacts.

Gene Ontology: interleukin-10 receptor complex (GO:1905571); positive regulation of tyrosine phosphorylation of STAT protein (GO:0042531); JAK-STAT cascade (GO:0007259); negative regulation of inflammatory response (GO:0050728); positive regulation of cell proliferation (GO:0008284); interleukin-10 receptor activity (GO:0004920); cytokine-mediated signaling pathway (GO:0019221)

Components:
1. IL10 (Interleukin-10, UniProt P22301), 2 copies
2. IL10RB (Interleukin-10 receptor subunit beta, UniProt Q08334), 2 copies
3. IL10RA (Interleukin-10 receptor subunit alpha, UniProt Q13651), 2 copies

Disease: Mutations in the IL10RA (MONDO:0013153) and IL10 RB (MONDO:0012941) genes have been implicated in inflammatory bowel disease.
PDB structures: 6X93, 1Y6K, 1J7V
EMDB maps: EMD-22098
Evidence: physical interaction evidence used in manual assertion (ECO:0000353); intact:EBI-11302656
References: PMID 31611251, PMID 33737461, PMID 11485736, PMID 16982608, PMID 7547951, PMID 27133025